EIF4A2
Organism: Homo sapiens
Identifier: Q14240
Protein name: Eukaryotic initiation factor 4A-II

Regulation collected from pathway and interaction resources:
1. EIF4H (Eukaryotic translation initiation factor 4H) activates EIF4A2 [SPIKE, Wang; PMID 19203580]
2. Signalling regulators without a cited paper, each activates EIF4A2: EIF4A1, EIF4B, EIF5, ILK, MAPK8, MAPKAPK5, MKNK1 [Wang]; GRK7, MKNK2 [KEGG]; MAP2K4 [PhosphoNetworks, Wang]
3. Signalling regulators without a cited paper, each inhibits EIF4A2: EIF4EBP1 [KEGG]
4. AR (Androgen receptor) regulates transcription of EIF4A2 [HTRIdb; PMID 20610535]
5. hsa-miR-21 targets the mRNA of EIF4A2 [miRTarBase; PMID 21219636]
6. Binding partners, no direction known: CLNS1A [HPRD, SPIKE; PMID 16169070, 17145710]; EIF3H [HINT, SPIKE; PMID 17353931, 19615732]; EIF4G1 [HINT, HPRD, IntAct, SPIKE, Wang; PMID 11408474, 17353931, 17145710]; EIF4G2 [HPRD, SPIKE; PMID 11172724, 17145710, 17353931]; PDCD4 [HINT, HuRI, IntAct, SPIKE; PMID 17353931, 25416956]

Intercellular roles and location: intracellular